Organism: Homo sapiens
Source: PhosphoSitePlus kinase-substrate dataset
Notation: residue and position, then seven residues on each side, with modifiable residues in lower case

Substrates (4):
- HTT (huntingtin): T3 _____MAtLEkLMkA (in vivo and in vitro)
- LATS1 (large tumor suppressor kinase 1): T1079 EHAFyEFtFRRFFDD (in vitro)
- PRH1 (proline rich protein HaeIII subfamily 1): S24 QDLDEDVsQEDVPLV in Pro-rich (in vivo)
- PSMD2 (proteasome 26S subunit ubiquitin receptor, non-ATPase 2): S361 ENNrFGGsGsQVDsA (in vitro)

Kinase: MAP4K2 (mitogen-activated protein kinase kinase kinase kinase 2)
